Pathway: hydrogen sulfide biosynthesis
Organism: Yersinia enterocolitica serotype O:8 / biotype 1B (strain NCTC 13174 / 8081)

Class: Sulfur metabolism

Sub-pathway: sulfite from sulfate
Step 1 of 3: Sulfate adenylyltransferase subunit 2, gene cysD (YE0762), UniProt A1JJS9, EC 2.7.7.4
  sulfate + ATP + H(+) = adenosine 5'-phosphosulfate + diphosphate [RHEA:18133]
  Evidence for the pathway: by sequence model
Step 1 of 3: Sulfate adenylyltransferase subunit 1, gene cysN (YE0763), UniProt A1JJT0, EC 2.7.7.4
  sulfate + ATP + H(+) = adenosine 5'-phosphosulfate + diphosphate [RHEA:18133]
  Function: With CysD forms the ATP sulfurylase (ATPS) that catalyzes the adenylation of sulfate producing adenosine 5'-phosphosulfate (APS) and diphosphate, the first enzymatic step in sulfur assimilation pathway. APS synthesis involves the formation of a high-energy phosphoric-sulfuric acid anhydride bond driven by GTP hydrolysis by CysN coupled to ATP hydrolysis by CysD.
  Evidence for the pathway: by sequence model
Step 3 of 3: Phosphoadenosine 5'-phosphosulfate reductase, gene cysH (YE0757), UniProt A1JJS4, EC 1.8.4.8
  [thioredoxin]-disulfide + sulfite + adenosine 3',5'-bisphosphate + 2 H(+) = [thioredoxin]-dithiol + 3'-phosphoadenylyl sulfate [RHEA:11724]
  Location: Cytoplasm
  Function: Catalyzes the formation of sulfite from phosphoadenosine 5'-phosphosulfate (PAPS) using thioredoxin as an electron donor.
  Evidence for the pathway: by sequence model

Sub-pathway: hydrogen sulfide from sulfite (NADPH route)
Step 1 of 1: Sulfite reductase [NADPH] hemoprotein beta-component, gene cysI (YE0756), UniProt A1JJS3, EC 1.8.1.2
  hydrogen sulfide + 3 NADP(+) + 3 H2O = sulfite + 3 NADPH + 4 H(+) [RHEA:13801]
  Cofactors: siroheme, [4Fe-4S] cluster
  Function: Component of the sulfite reductase complex that catalyzes the 6-electron reduction of sulfite to sulfide. This is one of several activities required for the biosynthesis of L-cysteine from sulfate.
  Evidence for the pathway: by sequence model
Step 1 of 1: Sulfite reductase [NADPH] flavoprotein alpha-component, gene cysJ (YE0755), UniProt A1JJS2, EC 1.8.1.2
  hydrogen sulfide + 3 NADP(+) + 3 H2O = sulfite + 3 NADPH + 4 H(+) [RHEA:13801]
  Cofactors: FAD, FMN
  Evidence for the pathway: by sequence model
